MNXR105511: Amino Acid-Polyamine-Organocation (APC)

Reaction: L-proline [side 1] + glycine [side 2] = L-proline [side 2] + glycine [side 1]
Mass and charge balanced. Transport between compartments.
Compounds:
- L-proline (MNXM114; chebi:60039), C5H9NO2, charge 0, SMILES O=C([O-])[C@@H]1CCC[NH2+]1
- glycine (MNXM29; chebi:57305), C2H5NO2, charge 0, SMILES [NH3+]CC(=O)[O-]
EC numbers: 2.A.3.8.1

The same reaction in each source database:
- BiGG r1552 (Amino Acid-Polyamine-Organocation (APC)): Glycine [cytosol] + L-Proline [extracellular] = L-Proline [cytosol] + Glycine [extracellular]
- VMH r1552: Glycine [extracellular] + L-proline [cytosol] => Glycine [cytosol] + L-proline [extracellular]
